Text mining of the figure suggests these Homo sapiens genes: PTEN, NF1, MAP4K3, IPMK, SGK1, TSC2, TSC1, RHEB, EIF4B, ATG13, ULK1, EEF2K, PDCD4, EIF4E, MAF1, EEF2, RHO, YY1
Text mining of the figure suggests these Mus musculus genes: Pten, ras, Nf1, Map4k3, Ipmk, Sgk1, Tsc2, Tsc1, Rheb, Eif4b, Atg13, Ulk1, Eef2k, Pdcd4, Eif4e, Maf1, Eef2, Rho, Yy1, Hif1a

Caption: (A) The key signaling nodes that regulate mTORC1 and mTORC2.(B) The key outputs of the mTORC1 and mTORC2 pathways.See text for details. Refer to the text and abbreviation list for details about the complete name of proteins.
Paper: mTOR signaling in growth control and disease. Mathieu Laplante, et al. Cell. ;149(2):274-293. PMC3331679, F2
Pathway figure: mTOR signaling in growth control and disease
